Formaldehyde assimilation via serine pathway in Mesorhizobium japonicum (strain LMG 29417 / CECT 9101 / MAFF 303099) (Mesorhizobium loti (strain MAFF 303099))

Class: One-carbon metabolism

Member: Probable malate--CoA ligase subunit beta, gene mtkA (mlr1324), UniProt Q98KT9, EC 6.2.1.9
  (S)-malate + ATP + CoA = (S)-malyl-CoA + ADP + phosphate [RHEA:26193]
  Cofactors: Mg(2+)
